# Marco
Organism: Mus musculus
Protein name: Macrophage receptor MARCO

Ligands in cell-cell communication lists:
1. Scgb3a1 (Secretoglobin family 3A member 1): listed by Baccin 2020, Cain 2020, LIANA mouse consensus, NicheNet v1, OmniPath ligrecextra, Skelly 2018, Yuzwa 2016; predicted; Cytokine; secreted ligand; curators' verdict: not expressed; PMID 12847263
2. Scgb3a2 (Secretoglobin family 3A member 2): listed by Baccin 2020, Cain 2020, CellChatDB v2, ConnectomeDB2025, LIANA mouse consensus, OmniPath ligrecextra, Skelly 2018; UGRP1 signalling; secreted signaling; inferred from the human pair; secreted ligand; curators' verdict: not expressed; PMID 12847263